ULK4
Organism: Homo sapiens
Identifier: Q96C45
Protein name: Inactive serine/threonine-protein kinase ULK4

Regulation collected from pathway and interaction resources:
- FOXP3 (Forkhead box protein P3) regulates transcription of ULK4 [HTRIdb; PMID 20554955]

Intercellular roles and location: intracellular, receptor, transmembrane